MNXR205295: reaction in the MetaNetX namespace

Reaction: 4,4-dimethyl-5-alpha-cholesta-8,14-dien-3-beta-ol (MNXM1555841) + H(+) (MNXM1) + NADPH (MNXM738702) = 4,4-dimethyl-5alpha-cholest-8-en-3beta-ol (MNXM5534) + NADP(+) (MNXM5)
Mass and charge balanced.
Compounds:
- 4,4-dimethyl-5-alpha-cholesta-8,14-dien-3-beta-ol (MNXM1555841; hmdb:HMDB0304160), C29H48O, charge 0, SMILES CC(C)CCCC(C)C1CC=C2C3=C(CCC21C)C1(C)CCC(O)C(C)(C)C1CC3
- H(+) (MNXM1; mnx:PROTON), H, charge 1, SMILES [H+]
- NADPH (MNXM738702; chebi:57783), C21H26N7O17P3, charge -4, SMILES NC(=O)C1=CN([C@@H]2O[C@H](COP(=O)([O-])OP(=O)([O-])OC[C@H]3O[C@@H](N4C=NC5=C4N=CN=C5N)[C@H](OP(=O)([O-])[O-])[C@@H]3O)[C@@H](O)[C@H]2O)C=CC1
- 4,4-dimethyl-5alpha-cholest-8-en-3beta-ol (MNXM5534; chebi:87044), C29H50O, charge 0, SMILES CC(C)CCC[C@@H](C)[C@H]1CC[C@H]2C3=C(CC[C@]12C)[C@@]1(C)CC[C@H](O)C(C)(C)[C@@H]1CC3
- NADP(+) (MNXM5; chebi:58349), C21H25N7O17P3, charge -3, SMILES NC(=O)C1=CC=C[N+]([C@@H]2O[C@H](COP(=O)([O-])OP(=O)([O-])OC[C@H]3O[C@@H](N4C=NC5=C4N=CN=C5N)[C@H](OP(=O)([O-])[O-])[C@@H]3O)[C@@H](O)[C@H]2O)=C1

The same reaction in each source database:
- VMH HMR_1540: h + Nicotinamide adenine dinucleotide phosphate - reduced + 4,4-Dimethyl-5Alpha-Cholesta-8,14-Dien-3Beta-Ol => Nicotinamide adenine dinucleotide phosphate + 4,4-dimethylcholesta-8(9)-en-3beta-ol
